RPS2
Type: protein
Organism: Homo sapiens
Identifier: P15880
Protein name: Small ribosomal subunit protein uS5

Curated causal relations that act on it:
- Host translation inhibitor nsp1 (Replicase polyprotein 1ab, Severe acute respiratory syndrome coronavirus 2) down-regulates the activity of RPS2 by binding.
  Evidence (PMID 33188728; in vitro): Nsp1 Locks the 40S in a Conformation Incompatible with mRNA Loading and Disrupts Initiation Factor Binding. Molecular interactions between C-Nsp1 and 40S ribosome components, including uS3, h18, and uS5.